RHEA:85663: pyridine-4-carboxamide = 4-cyanopyridine + H2O

Participants:
- pyridine-4-carboxamide [isonicotinamide]: CHEBI:6031; formula C6H6N2O, charge 0; SMILES NC(=O)c1ccncc1
- 4-cyanopyridine: CHEBI:28020; formula C6H4N2, charge 0; SMILES N#Cc1ccncc1
- H2O [water]: CHEBI:15377; formula H2O, charge 0; SMILES O
Reaction SMILES (left to right): NC(=O)C1=CC=NC=C1>>N#CC1=CC=NC=C1.[H]O[H]
Status: approved, chemically balanced.
Specific form of: an amide = a nitrile + H2O (RHEA:85699)

Literature: PMID:2013281, PMID:14717710
